RHEA:15733: 3alpha,7alpha,12alpha-trihydroxy-5beta-cholestanoyl-CoA 24-hydroxylase

Enzyme classification: EC 1.17.99.3, 3alpha,7alpha,12alpha-trihydroxy-5beta-cholestanoyl-CoA 24-hydroxylase
Equation: (25R)-3alpha,7alpha,12alpha-trihydroxy-5beta-cholestan-26-oyl-CoA + A + H2O = (24R,25R)-3alpha,7alpha,12alpha,24-tetrahydroxy-5beta-cholestan-26-oyl-CoA + AH2
Left side:
- (25R)-3alpha,7alpha,12alpha-trihydroxy-5beta-cholestan-26-oyl-CoA [(25R)-3α,7α,12α-trihydroxy-5β-cholestan-26-oyl-CoA(4−)]: CHEBI:58677; formula C48H76N7O20P3S, charge -4; SMILES C[C@H](CCC[C@@H](C)[C@H]1CC[C@H]2[C@@H]3[C@H](O)C[C@@H]4C[C@H](O)CC[C@]4(C)[C@H]3C[C@H](O)[C@]12C)C(=O)SCCNC(=O)CCNC(=O)[C@H](O)C(C)(C)COP(=O)([O-])OP(=O)([O-])OC[C@H]1O[C@@H](n2cnc3c(N)ncnc32)[C@H](O)[C@@H]1OP(=O)([O-])[O-]
- A [hydrogen acceptor]: CHEBI:13193; formula R, charge 0; SMILES *
- H2O [water]: CHEBI:15377; formula H2O, charge 0; SMILES O
Right side:
- (24R,25R)-3alpha,7alpha,12alpha,24-tetrahydroxy-5beta-cholestan-26-oyl-CoA [(24R,25R)-3α,7α,12α,24-tetrahydroxy-5β-cholestan-26-oyl-CoA(4−)]: CHEBI:59807; formula C48H76N7O21P3S, charge -4; SMILES C[C@H](CC[C@@H](O)[C@@H](C)C(=O)SCCNC(=O)CCNC(=O)[C@H](O)C(C)(C)COP(=O)([O-])OP(=O)([O-])OC[C@H]1O[C@@H](n2cnc3c(N)ncnc32)[C@H](O)[C@@H]1OP(=O)([O-])[O-])[C@H]1CC[C@H]2[C@@H]3[C@H](O)C[C@@H]4C[C@H](O)CC[C@]4(C)[C@H]3C[C@H](O)[C@]12C
- AH2 [hydrogen donor]: CHEBI:17499; formula H2R, charge 0; SMILES [H]*[H]
Reaction SMILES (left to right): [H][C@@]12C[C@H](O)CC[C@]1(C)[C@@]1([H])C[C@H](O)[C@@]3(C)[C@@]([H])(CC[C@]3([H])[C@]([H])(C)CCC[C@@H](C)C(=O)SCCNC(=O)CCNC(=O)[C@H](O)C(C)(C)COP(=O)([O-])OP(=O)([O-])OC[C@H]3O[C@@H](N4C=NC5=C4N=CN=C5N)[C@H](O)[C@@H]3OP(=O)([O-])[O-])[C@]1([H])[C@H](O)C2.*.[H]O[H]>>[H][C@@]12C[C@H](O)CC[C@]1(C)[C@@]1([H])C[C@H](O)[C@@]3(C)[C@@]([H])(CC[C@]3([H])[C@]([H])(C)CC[C@@H](O)[C@@H](C)C(=O)SCCNC(=O)CCNC(=O)[C@H](O)C(C)(C)COP(=O)([O-])OP(=O)([O-])OC[C@H]3O[C@@H](N4C=NC5=C4N=CN=C5N)[C@H](O)[C@@H]3OP(=O)([O-])[O-])[C@]1([H])[C@H](O)C2.[H]*[H]
Status: approved, chemically balanced.
Gene Ontology function: GO:0033791 3alpha,7alpha,12alpha-trihydroxy-5beta-cholestanoyl-CoA 24-hydroxylase activity
Cross-references: MetaCyc 1.17.99.3-RXN; KEGG R07374

Literature: PMID:8856068, PMID:8947475, PMID:12543708, PMID:1400324, PMID:27884763, PMID:240854, PMID:9218493, PMID:2156865
